Organism: Homo sapiens

Regulation collected from pathway and interaction resources:
- FGR (Tyrosine-protein kinase Fgr) acts on [this gene product] [HPRD, PhosphoPoint; PMID 8753773]
- LYN (Tyrosine-protein kinase Lyn) acts on [this gene product] [HPRD, PhosphoPoint; PMID 8753773]
- Signalling regulators without a cited paper, each inhibits [this gene product]: IGFBP2 [Wang]
- Signalling regulators without a cited paper, each activates [this gene product]: TCF7L2 [Wang]
- ESR1 (Estrogen receptor) represses transcription of [this gene product] [DoRothEA-A, ExTRI, HTRI, HTRIdb, TRRUST, DoRothEA confidence A; PMID 18404683]
- GLI1 (Transcription activator GLI1) induces transcription of [this gene product] [ExTRI, NTNU.Curated; PMID 21666711]
- SATB2 (DNA-binding protein SATB2) induces transcription of [this gene product] [Pavlidis2021; PMID 28167342]
- TCF7L2 (Transcription factor 7-like 2) represses transcription of [this gene product] [NTNU.Curated; PMID 16532032]
- Transcription factors without a cited paper, each regulates transcription of [this gene product]: TWIST1 [TFe, DoRothEA confidence A]
- hsa-miR-213;hsa-miR-181a* targets the mRNA of [this gene product] [miRTarBase; PMID 38030594]
- hsa-miR-34a targets the mRNA of [this gene product] [miRTarBase; PMID 23533633]
- hsa-miR-373-3p targets the mRNA of [this gene product] [miRecords; PMID 15685193]

Intercellular roles and location: adhesion, cell adhesion, cell surface, cell surface ligand, extracellular, intracellular, plasma membrane, receptor, transmembrane

Target: CD24
Identifier: P25063
Protein name: Signal transducer CD24